2-methyl-branched fatty acid β-oxidation

Organisms with evidence: not recorded in this copy
Source: MetaCyc
The source copy stores no step order; order and directions below are inferred from shared metabolites.

Reactions in order:
1. a long-chain (2E)-2-methyl-2-enoyl-CoA + H2O <=> a long-chain (3S)-3-hydroxy-2-methylacyl-CoA (EC 4.2.1.17; RXN-21781)
   enzyme: long-chain 2-methyl-2-enoyl-CoA hydratase, gene not recorded
   follows step 4
2. a long-chain (3S)-3-hydroxy-2-methylacyl-CoA + NAD+ => a long-chain 2-methyl-3-oxoacyl-CoA + NADH + H+ (EC 1.1.1.35; RXN-21784)
   enzyme: long-chain 3-hydroxy-2-methylacyl-CoA dehydrogenase, gene not recorded
3. a long-chain 2-methyl-3-oxoacyl-CoA + coenzyme A => a long-chain 2-methyl fatty acyl-CoA + propanoyl-CoA (EC 2.3.1.16; RXN-21787)
   enzyme: propanoyl-CoA C-long-chain acyltransferase, gene not recorded
4. a long-chain 2-methyl fatty acyl-CoA + an oxidized electron-transfer flavoprotein + H+ => a long-chain (2E)-2-methyl-2-enoyl-CoA + a reduced electron-transfer flavoprotein (EC 1.3.8.8; RXN-21776)
   enzyme: long-chain 2-methyl-fatty acyl-CoA dehydrogenase, gene not recorded
5. a medium-chain (2E)-2-methyl-2-enoyl-CoA + H2O <=> a medium-chain (3S)-3-hydroxy-2-methylacyl-CoA (EC 4.2.1.17; RXN-21780)
   enzyme: medium-chain 2-methyl-2-enoyl-CoA hydratase, gene not recorded
   follows step 9
6. a medium-chain (3S)-3-hydroxy-2-methylacyl-CoA + NAD+ => a medium-chain 2-methyl-3-oxoacyl-CoA + NADH + H+ (EC 1.1.1.35; RXN-21783)
   enzyme: medium-chain 3-hydroxy-2-methylacyl-CoA dehydrogenase, gene not recorded
7. a medium-chain 2-methyl-3-oxoacyl-CoA + coenzyme A => a medium-chain 2-methyl fatty acyl-CoA + propanoyl-CoA (EC 2.3.1.16; RXN-21786)
   enzyme: propanoyl-CoA C-medium-chain acyltransferase, gene not recorded
8. a medium-chain 2-methyl-branched fatty acid + coenzyme A + ATP => a medium-chain 2-methyl fatty acyl-CoA + AMP + diphosphate (EC 6.2.1.2; RXN-21777)
   enzyme: medium-chain 2-methyl-acyl-coenzyme A synthetase, gene not recorded
9. a medium-chain 2-methyl fatty acyl-CoA + an oxidized electron-transfer flavoprotein + H+ => a medium-chain (2E)-2-methyl-2-enoyl-CoA + a reduced electron-transfer flavoprotein (EC 1.3.8.7; RXN-21775)
   enzyme: medium-chain 2-methyl-fatty acyl-CoA dehydrogenase, gene not recorded
   follows step 7
10. a short-chain (2E)-2-methyl-2-enoyl-CoA + H2O <=> a short-chain (3S)-3-hydroxy-2-methylacyl-CoA (EC 4.2.1.17; RXN-21779)
   enzyme: short chain 2-methyl-2-enoyl-CoA hydratase, gene not recorded
   follows step 14
11. a short-chain (3S)-3-hydroxy-2-methylacyl-CoA + NAD+ => a short-chain 2-methyl-3-oxoacyl-CoA + NADH + H+ (EC 1.1.1.178; RXN-21782)
   enzyme: short-chain (3S)-3-hydroxy-2-methylacyl-CoA dehydrogenase, gene not recorded
12. a short-chain 2-methyl-3-oxoacyl-CoA + coenzyme A => a short-chain 2-methyl fatty acyl-CoA + propanoyl-CoA (EC 2.3.1.16; RXN-21785)
   enzyme: short-chain 2-methyl-3-oxoacyl-CoA thiolase, gene not recorded
13. a short-chain 2-methyl-branched fatty acid + coenzyme A + ATP => a short-chain 2-methyl fatty acyl-CoA + diphosphate + AMP (EC 6.2.1.2; RXN-21773)
   enzyme: short-chain 2-methyl-acyl-coenzyme A synthetase, gene not recorded
14. a short-chain 2-methyl fatty acyl-CoA + an oxidized electron-transfer flavoprotein + H+ => a short-chain (2E)-2-methyl-2-enoyl-CoA + a reduced electron-transfer flavoprotein (EC 1.3.8.5; RXN-21774)
   enzyme: 2-methylbutanoyl-CoA dehydrogenase, gene not recorded
   follows step 12

Identifier: PWY-8181
Synonyms: 2-methyl-branched fatty acid β-oxidation; α-methyl-branched fatty acid β-oxidation
Pathway class: Fatty Acid Degradation; Metabolic Clusters
Expected taxonomic range: Metazoa
